RHEA:34935: 2 ATP + H(+) = P(1),P(4)-bis(5'-adenosyl) tetraphosphate + diphosphate

Left side:
- 2 x ATP [ATP(4−)]: CHEBI:30616; formula C10H12N5O13P3, charge -4; SMILES Nc1ncnc2c1ncn2[C@@H]1O[C@H](COP(=O)([O-])OP(=O)([O-])OP(=O)([O-])[O-])[C@@H](O)[C@H]1O
- H(+) [hydron]: CHEBI:15378; formula H, charge 1; SMILES [H+]
Right side:
- P(1),P(4)-bis(5'-adenosyl) tetraphosphate [P1,P4-bis(5'-adenosyl) tetraphosphate(4−)]: CHEBI:58141; formula C20H24N10O19P4, charge -4; SMILES Nc1ncnc2c1ncn2[C@@H]1O[C@H](COP(=O)([O-])OP(=O)([O-])OP(=O)([O-])OP(=O)([O-])OC[C@H]2O[C@@H](n3cnc4c(N)ncnc43)[C@H](O)[C@@H]2O)[C@@H](O)[C@H]1O
- diphosphate [diphosphate(3−)]: CHEBI:33019; formula HO7P2, charge -3; SMILES O=P([O-])([O-])OP(=O)([O-])O
Reaction SMILES (left to right): NC1=NC=NC2=C1N=CN2[C@@H]1O[C@H](COP(=O)([O-])OP(=O)([O-])OP(=O)([O-])[O-])[C@@H](O)[C@H]1O.NC1=NC=NC2=C1N=CN2[C@@H]1O[C@H](COP(=O)([O-])OP(=O)([O-])OP(=O)([O-])[O-])[C@@H](O)[C@H]1O.[H+]>>NC1=NC=NC2=C1N=CN2[C@@H]1O[C@H](COP(=O)([O-])OP(=O)([O-])OP(=O)([O-])OP(=O)([O-])OC[C@H]2O[C@@H](N3C=NC4=C3N=CN=C4N)[C@H](O)[C@@H]2O)[C@@H](O)[C@H]1O.O=P([O-])([O-])OP(=O)([O-])O
Status: approved, chemically balanced.
Gene Ontology function: GO:0141192 ATP:ATP adenylyltransferase activity
Cross-references: Reactome R-HSA-9825790.2; EcoCyc RXN0-5208; MetaCyc RXN0-5208
Comment: Multi-step reaction: RHEA:78615 + RHEA:78623

Enzymes curated in Swiss-Prot (12 proteins, 11 organisms):
- Homo sapiens (Human): GARS1, Glycine--tRNA ligase (P41250; physiological direction left-to-right; experimental; PMID:19710017)
- Arabidopsis thaliana (Mouse-ear cress): At1g29880, Glycine--tRNA ligase, mitochondrial 1 (O23627; by similarity)
- Bombyx mori (Silk moth): GlyRS, Glycine--tRNA ligase (Q04451; physiological direction left-to-right; by similarity)
- Caenorhabditis elegans: gars-1, Glycine--tRNA ligase (Q10039; physiological direction left-to-right; by similarity)
- Drosophila melanogaster (Fruit fly): GlyRS, Glycine--tRNA ligase (Q9VUK8; physiological direction left-to-right; by similarity)
- Encephalitozoon cuniculi (strain GB-M1) (Microsporidian parasite): ECU10_1790, Glycine--tRNA ligase (Q8SQZ6; by similarity)
- Mus musculus (Mouse): Gars1, Glycine--tRNA ligase (Q9CZD3; physiological direction left-to-right; by similarity)
- Pongo abelii (Sumatran orangutan) (Pongo pygmaeus abelii): GARS1, Glycine--tRNA ligase (Q5RBL1; physiological direction left-to-right; by similarity)
- Rattus norvegicus (Rat): Gars1, Glycine--tRNA ligase (Q5I0G4; physiological direction left-to-right; by similarity)
- Saccharomyces cerevisiae (strain ATCC 204508 / S288c) (Baker's yeast): GRS1, Glycine--tRNA ligase 1, mitochondrial (P38088; by similarity); GRS2, Glycine--tRNA ligase 2 (Q06817; by similarity)
- Schizosaccharomyces pombe (strain 972 / ATCC 24843) (Fission yeast): grs1, Putative glycine--tRNA ligase (Q10179; by similarity)

Literature: PMID:23159739, PMID:16884494, PMID:19710017
